# BDP_2100 regulon

Organism: Bifidobacterium breve DSM 20213
Source: RegPrecise 3
Regulator type: Transcription factor
Size: 5 genes in 1 operons
Method: comparative genomics reconstruction; positions are relative to the first gene's start codon

Regulated operons:
- BIFBRE_00641-BIFBRE_00642-BIFBRE_00643-BIFBRE_00644-BIFBRE_00645. Site: AAAAATAAACGTTTAGGATT at -22 (score 6.7). Genes: BIFBRE_00641: Transcriptional regulator, LacI family; BIFBRE_00642: ABC-type transport system, substrate-binding component; BIFBRE_00643: ABC-type transport system, ATPase component; BIFBRE_00644: ABC-type transport system, permease component; BIFBRE_00645: hypothetical protein.

Biological process: Carbohydrate metabolism
Regulator family: LacI
Regulator locus tag: BIFBRE_00641
Regulog: BDP_2100 - Bifidobacteriaceae
